Ncaph: innate immunity interactions
Curated in InnateDB. Organism: Mus musculus.

Stat4 interacts with Ncaph (transcriptional regulation; Ncaph dna). chromatin immunoprecipitation array, CD4-positive helper T cell, PMID 19710469